# cytoplasmic FMR1 interacting protein
KEGG ortholog K05749
Symbol: CYFIP

[Pathways]
Cadherin signaling (map04519)
Regulation of actin cytoskeleton (map04810)
Pathogenic Escherichia coli infection (map05130)
Salmonella infection (map05132)

[Diseases]
Early infantile epileptic encephalopathy (H00606)

[Functional classification]
KEGG Orthology (KO) > Brite Hierarchies > Protein families: genetic information processing > Messenger RNA biogenesis
Messenger RNA biogenesis > Eukaryotic type > mRNA surveillance and transport factors > Transport factors > eIF4F and regulatory proteins
Messenger RNA biogenesis > Eukaryotic type > mRNA surveillance and transport factors > Factors involved in mRNA localization > Other mRNA localization factors

[Genes in model organisms]
Homo sapiens (human): CYFIP1, CYFIP2
Mus musculus (house mouse): Cyfip1, Cyfip2
Drosophila melanogaster (fruit fly): Cyfip
Caenorhabditis elegans (nematode): gex-2
Saccharomyces cerevisiae (budding yeast): KRE28
Arabidopsis thaliana (thale cress): PIR121
Rattus norvegicus (rat): Cyfip1
Danio rerio (zebrafish): cyfip2, cyfip1
Oryza sativa japonica (Japanese rice): 4331593

[References]
Napoli I et al. The fragile X syndrome protein represses activity-dependent translation through CYFIP1, a new 4E-BP. Cell 134:1042-54 (2008) doi:10.1016/j.cell.2008.07.031
Chen Z et al. Structure and control of the actin regulatory WAVE complex. Nature 468:533-8 (2010) doi:10.1038/nature09623
